EC 1.2.7.5: aldehyde ferredoxin oxidoreductase (BRENDA) (part 2 of 2)
Reaction: an aldehyde + H2O + 2 oxidized ferredoxin = a carboxylate + 2 H+ + 2 reduced ferredoxin

Protein in Thermococcus sp.: hyperthermophilic archaeon [Heider 1995, Roy 2001]
Natural substrates and products in Thermococcus sp.: an aldehyde + H2O + oxidized ferredoxin -> an acid + H+ + reduced ferredoxin (enzyme oxidizes aldehydes generated during amino acid catabolism) [Heider 1995]; an aldehyde + H2O + oxidized ferredoxin -> an acid + H+ + reduced ferredoxin [Roy 2001]
Substrates and products in Thermococcus sp.: acetaldehyde + H2O + oxidized benzyl viologen => acetate + H+ + reduced benzyl viologen [Heider 1995, Roy 2001]; acetaldehyde + H2O + oxidized ferredoxin => acetate + H+ + reduced ferredoxin (best substrate) [Heider 1995]; acetate + H+ + reduced methyl viologen => acetaldehyde + H2O + oxidized methyl viologen (very low activity) [Heider 1995]; acetate + H+ + reduced methyl viologen => acetaldehyde + H2O + oxidized methyl viologen (below pH 6.0) [Heider 1995]; an aldehyde + H2O + oxidized ferredoxin => an acid + H+ + reduced ferredoxin [Heider 1995, Roy 2001]; benzaldehyde + H2O + oxidized benzyl viologen => benzoic acid + H+ + reduced benzyl viologen [Heider 1995, Roy 2001]; crotonaldehyde + H2O + oxidized benzyl viologen => crotonate + H+ + reduced benzyl viologen [Heider 1995, Roy 2001]; crotonaldehyde + H2O + oxidized ferredoxin <=> crotonate + H+ + reduced ferredoxin [Heider 1995]; formaldehyde + H2O + oxidized benzyl viologen => formate + H+ + reduced benzyl viologen [Heider 1995, Roy 2001]; glyceraldehyde + H2O + oxidized methyl viologen -> glycerate + H+ + reduced methyl viologen (very poor substrate) [Heider 1995]; indoleacetaldehyde + H2O + oxidized benzyl viologen => indoleacetate + H+ + reduced benzyl viologen [Heider 1995, Roy 2001]; isovalerylaldehyde + H2O + oxidized benzyl viologen => isovalerate + H+ + reduced benzyl viologen [Heider 1995, Roy 2001]; acid reduction is strongly dependent on the overall reduction potential, therfore reverse reaction is only possible with reduced methyl viologen at a low rate [Heider 1995]; phenylacetaldehyde + H2O + oxidized benzyl viologen => phenylacetate + H+ + reduced benzyl viologen [Heider 1995, Roy 2001]; propionaldehyde + H2O + oxidized benzyl viologen => propionate + H+ + reduced benzyl viologen [Heider 1995, Roy 2001]; salicylaldehyde + H2O + oxidized benzyl viologen => salicylic acid + H+ + reduced benzyl viologen [Heider 1995]
Cofactors in Thermococcus sp.: Ferredoxin [Heider 1995, Roy 2001]; form A cofactor (in presence of iodine) [Heider 1995]; form B cofactor (in absence of iodine) [Heider 1995]; molybdopterin [Heider 1995]; tungsten cofactor (pterin ring system) [Roy 2001]; tungsten-molybdopterin (in each subunit tungsten is coordinated by 4 dithiolene sulfur atoms from 2 pterin molecules, together with a single [4Fe-4S]-cluster coordinated by 4 sulfur atoms from 4 cysteine residues) [Roy 2001]
Metals and ions in Thermococcus sp.: Ca2+ (0.7 gatoms per subunit) [Heider 1995]; Fe2+ (contains 1 iron-sulfur cluster [4Fe-4S] per subunit) [Heider 1995, Roy 2001]; Mg2+ (contains 1 Mg-atom per subunit) [Heider 1995, Roy 2001]; Molybdenum [Heider 1995]; Tungsten (1 tungsten per subunit) [Heider 1995, Roy 2001]; Zn2+ (0.2 gatoms per subunit) [Heider 1995]; Fe2+ (in each subunit tungsten is coordinated by 4 dithiolene sulfur atoms from 2 pterin molecules, together with a single [4Fe-4S]-cluster coordinated by 4 sulfur atoms from 4 cysteine residues) [Roy 2001]; Tungsten (in each subunit tungsten is coordinated by 4 dithiolene sulfur atoms from 2 pterin molecules, together with a single [4Fe-4S]-cluster coordinated by 4 sulfur atoms from 4 cysteine residues) [Roy 2001]
Inhibitors (-) in Thermococcus sp.: 2,2'-bipyridyl (competitive to methyl viologen) [Heider 1995]; acetaldehyde (50% inhibition at 5 mM) [Heider 1995]; aldehydes (substrate inhibition at high concentrations, overview) [Heider 1995]; arsenite (50% inhibition at 0.5 mM) [Heider 1995]; crotonaldehyde (50% inhibition at 20 mM) [Heider 1995]; iodoacetate (50% inhibition at 0.5 mM) [Heider 1995]; isovalerylaldehyde (50% inhibition at 4 mM) [Heider 1995]; p-chloromercuribenzoate [Heider 1995]; phenylacetaldehyde (50% inhibition at 7 mM) [Heider 1995]; propionaldehyde (50% inhibition at 0.6 mM) [Heider 1995]; Zn2+ (50% inhibition at 0.25 mM) [Heider 1995]
KM in Thermococcus sp.: 0.01 mM for oxidized ferredoxin (ES-1 ferredoxin) [Heider 1995]; 0.01 mM for oxidized ferredoxin (pH 8.4, 85°C, with crotonaldehyde) [Heider 1995]; 0.016 mM for acetaldehyde (pH 8.4, 85°C, benzyl viologen as electron acceptor) [Heider 1995, Roy 2001]; 0.028 mM for isovalerylaldehyde (pH 8.4, 85°C, benzyl viologen as electron acceptor) [Heider 1995, Roy 2001]; 0.05 mM for Indoleacetaldehyde (pH 8.4, 85°C, benzyl viologen as electron acceptor) [Heider 1995, Roy 2001]; 0.057 mM for benzaldehyde (pH 8.4, 85°C, benzyl viologen as electron acceptor) [Heider 1995, Roy 2001]; 0.065 mM for Salicylaldehyde (pH 8.4, 85°C, benzyl viologen as electron acceptor) [Heider 1995]; 0.076 mM for phenylacetaldehyde (pH 8.4, 85°C, benzyl viologen as electron acceptor) [Heider 1995, Roy 2001]; 0.13 mM for crotonaldehyde (pH 8.4, 45°C, benzyl viologen as electron acceptor) [Heider 1995]; 0.14 mM for crotonaldehyde (pH 8.4, 85°C, benzyl viologen as electron acceptor) [Heider 1995, Roy 2001]; 0.15 mM for propionaldehyde (pH 8.4, 85°C, benzyl viologen as electron acceptor) [Heider 1995, Roy 2001]; 0.17 mM for benzyl viologen (pH 8.4, 85°C, with crotonaldehyde) [Heider 1995]; 0.2 mM for glyceraldehyde (pH 8.4, 45°C, benzyl viologen as electron acceptor) [Heider 1995]; 1.42 mM for formaldehyde (pH 8.4, 85°C, benzyl viologen as electron acceptor) [Heider 1995, Roy 2001]; 1.8 mM for acetate (pH 8.4, 85°C, benzyl viologen as electron acceptor) [Heider 1995]; 2.9 mM for methyl viologen (pH 8.4, 85°C, with crotonaldehyde) [Heider 1995]
kcat in Thermococcus sp.: 1.6 s-1 for acetate (pH 8.4, 85°C, benzyl viologen as electron acceptor) [Heider 1995]; 2.8 s-1 for glyceraldehyde (pH 8.4, 45°C, benzyl viologen as electron acceptor) [Heider 1995]; 13 s-1 for Salicylaldehyde (pH 8.4, 85°C, benzyl viologen as electron acceptor) [Heider 1995]; 22 s-1 for crotonaldehyde (pH 8.4, 45°C, benzyl viologen as electron acceptor) [Heider 1995]; 55 s-1 for Indoleacetaldehyde (pH 8.4, 85°C, benzyl viologen as electron acceptor) [Heider 1995]; 62 s-1 for methyl viologen (pH 8.4, 85°C, with crotonaldehyde) [Heider 1995]; 250 s-1 for benzyl viologen (pH 8.4, 85°C, with crotonaldehyde) [Heider 1995]; 269 s-1 for crotonaldehyde (pH 8.4, 85°C, benzyl viologen as electron acceptor) [Heider 1995]; 270 s-1 for oxidized ferredoxin (ES-1 ferredoxin, pH 8.4, 85°C, with crotonaldehyde) [Heider 1995]; 272 s-1 for isovalerylaldehyde (pH 8.4, 85°C, benzyl viologen as electron acceptor) [Heider 1995]; 343 s-1 for acetaldehyde (pH 8.4, 85°C, benzyl viologen as electron acceptor) [Heider 1995]; 720 s-1 for benzaldehyde (pH 8.4, 85°C, benzyl viologen as electron acceptor) [Heider 1995]; 950 s-1 for formaldehyde (pH 8.4, 85°C, benzyl viologen as electron acceptor) [Heider 1995]; 960 s-1 for phenylacetaldehyde (pH 8.4, 85°C, benzyl viologen as electron acceptor) [Heider 1995]; 1100 s-1 for propionaldehyde (pH 8.4, 85°C, benzyl viologen as electron acceptor) [Heider 1995]
Specific activity in Thermococcus sp.: 238 µmol/min/mg (purified enzyme) [Heider 1995]
Subunits in Thermococcus sp.: dimer (2 * 67000, SDS-PAGE) [Heider 1995, Roy 2001]
Molecular weight in Thermococcus sp.: 67000 Da (2 * 67000, SDS-PAGE) [Heider 1995, Roy 2001]; 105000 Da (gel filtration) [Heider 1995]
pH optimum in Thermococcus sp.: 8.4 (assay at) [Heider 1995, Roy 2001]
pH range in Thermococcus sp.: 6-10 (oxidation of acetaldehyde with benzyl viologen as electron acceptor) [Heider 1995]
Temperature optimum in Thermococcus sp.: 85 °C (assay at) [Heider 1995]; 80 °C (assay at) [Roy 2001]
Thermal stability in Thermococcus sp.: the enzyme is thermostable [Heider 1995]; 23 °C (pure enzyme, 2 mg/ml, 50 mM Tris-HCl, pH 8.0, 2 mM sodium dithionite, 2 mM DTT, 10% v/v glycerol, exposure to air, irreversible loss of 50% activity after 1 min) [Heider 1995]
Oxidation stability in Thermococcus sp.: very sensitive to O2, after 1 h at 60°C 3% activity remains, after 1 h at 4°C 39% activity remains [Heider 1995]
Purification in Thermococcus sp.: about 120fold, to homogeneity [Heider 1995]

Protein in Thermococcus litoralis: hyperthermophilic archaeon; formaldehyde ferredoxin oxidoreductase [Roy 2001]
Natural substrates and products in Thermococcus litoralis: an aldehyde + H2O + oxidized ferredoxin -> an acid + H+ + reduced ferredoxin (formaldehyde ferredoxin oxidoreductase, enzyme plays a role in peptide fermentation in hyperthermophilic archaea) [Roy 2001]
Substrates and products in Thermococcus litoralis: acetaldehyde + H2O + oxidized benzyl viologen => acetate + H+ + reduced benzyl viologen (formaldehyde ferredoxin oxidoreductase) [Roy 2001]; an aldehyde + H2O + oxidized ferredoxin => an acid + H+ + reduced ferredoxin [Roy 2001]; benzaldehyde + H2O + oxidized benzyl viologen -> benzoic acid + H+ + reduced benzyl viologen (no activity) [Roy 2001]; crotonaldehyde + H2O + oxidized benzyl viologen -> crotonate + H+ + reduced benzyl viologen (no activity) [Roy 2001]; formaldehyde + H2O + oxidized benzyl viologen => formate + H+ + reduced benzyl viologen (formaldehyde ferredoxin oxidoreductase) [Roy 2001]; glutaric dialdehyde + H2O + oxidized benzyl viologen => ? (formaldehyde ferredoxin oxidoreductase) [Roy 2001]; indoleacetaldehyde + H2O + oxidized benzyl viologen => indoleacetate + H+ + reduced benzyl viologen (formaldehyde ferredoxin oxidoreductase) [Roy 2001]; isovalerylaldehyde + H2O + oxidized benzyl viologen -> isovalerate + H+ + reduced benzyl viologen (formaldehyde ferredoxin oxidoreductase, no activity) [Roy 2001]; phenylacetaldehyde + H2O + oxidized benzyl viologen -> phenylacetate + H+ + reduced benzyl viologen (no activity) [Roy 2001]; phenylpropionaldehyde + H2O + oxidized benzyl viologen => phenylpropanoate + H+ + reduced benzyl viologen (formaldehyde ferredoxin oxidoreductase) [Roy 2001]; propionaldehyde + H2O + oxidized benzyl viologen => propionate + H+ + reduced benzyl viologen (formaldehyde ferredoxin oxidoreductase) [Roy 2001]; succinic semialdehyde + H2O + oxidized benzyl viologen => succinic acid + H+ + reduced benzyl viologen (formaldehyde ferredoxin oxidoreductase) [Roy 2001]
Cofactors in Thermococcus litoralis: Ferredoxin [Roy 2001]; tungsten cofactor (formaldehyde ferredoxin oxidoreductase) [Roy 2001]; tungsten cofactor (pterin ring system) [Roy 2001]; tungsten-molybdopterin (in each subunit tungsten is coordinated by 4 dithiolene sulfur atoms from 2 pterin molecules, together with a single [4Fe-4S]-cluster coordinated by 4 sulfur atoms from 4 cysteine residues) [Roy 2001]
Metals and ions in Thermococcus litoralis: Fe2+ (contains 1 iron-sulfur cluster [4Fe-4S] per subunit) [Roy 2001]; Fe2+ (in each subunit tungsten is coordinated by 4 dithiolene sulfur atoms from 2 pterin molecules, together with a single [4Fe-4S]-cluster coordinated by 4 sulfur atoms from 4 cysteine residues) [Roy 2001]; Tungsten (in each subunit tungsten is coordinated by 4 dithiolene sulfur atoms from 2 pterin molecules, together with a single [4Fe-4S]-cluster coordinated by 4 sulfur atoms from 4 cysteine residues) [Roy 2001]; Tungsten (1 tungsten per subunit) [Roy 2001]
Activators (+) in Thermococcus litoralis: Tungsten (stimulates cell growth) [Roy 2001]
Molecular weight in Thermococcus litoralis: 280000 Da [Roy 2001]
pH optimum in Thermococcus litoralis: 8.4 (assay at) [Roy 2001]
Temperature optimum in Thermococcus litoralis: 80 °C (assay at) [Roy 2001]
Purification in Thermococcus litoralis: formaldehyde ferredoxin oxidoreductase, highly reducing and strict anaerobic conditions are required [Roy 2001]

Protein in Caldicellulosiruptor bescii: B9MQI2, B9MQI1 (B9MQI2 i.e. large subunit GOR-L, B9MQI1 i.e. 4Fe-4S ferredoxin iron-sulfur binding domain protein, GOR-S) [Scott 2019]
Substrates and products in Caldicellulosiruptor bescii: glyceraldehyde + H2O + oxidized ferredoxin -> glycerate + H+ + reduced ferredoxin [Scott 2019]; glyceraldehyde 3-phosphate + H2O + oxidized ferredoxin -> glycerate 3-phosphate + H+ + reduced ferredoxin [Scott 2019]
Cofactors in Caldicellulosiruptor bescii: [4Fe-4S]-center (large subunit GOR-L contains one iron-sulfur [4Fe-4S] cluster, small subunit GOR-S contains four [4Fe-4S] cluster) [Scott 2019]
Metals and ions in Caldicellulosiruptor bescii: Tungsten (large subunit GOR-L contains a single tungstopterin site and one iron-sulfur [4Fe-4S] cluster) [Scott 2019]
Inhibitors (-) in Caldicellulosiruptor bescii: dihydroxyacetone phosphate (10 mM, 70% inhibition) [Scott 2019]; bifunctional phosphoglycerate kinase/triose-phosphate isomerase is a strong inhibitor of GOR [Scott 2019]
KM in Caldicellulosiruptor bescii: 0.0389 mM for oxidized ferredoxin (pH 8.0, 70°C) [Scott 2019]
kcat in Caldicellulosiruptor bescii: 5.57 s-1 for oxidized ferredoxin (pH 8.0, 70°C) [Scott 2019]
kcat/KM in Caldicellulosiruptor bescii: 47 mM-1 s-1 for glyceraldehyde 3-phosphate (pH 8, 70°C) [Scott 2019]
Specific activity in Caldicellulosiruptor bescii: 48.3 µmol/min/mg (substrate glyceraldehyde 3-phosphate, pH 8.0, 70°C) [Scott 2019]
Function in Caldicellulosiruptor bescii: physiological function (deletion of either subunit results in a distinct growth phenotype on both C5 and C6 sugars, with an increased lag phase, but higher cell densities. GOR functions in parallel with the conventional glyceraldehyde-3-phosphate dehydrogenase) [Scott 2019]
Subunits in Caldicellulosiruptor bescii: dimer (1 * 60000, large subunit, 1 * 15000, small subunit, and tetramer of homodimers,) [Scott 2019]; octamer (tetramer of homodimers, 4 * 60000, large subunit, 4 * 15000, small subunit, and dimer) [Scott 2019]
Molecular weight in Caldicellulosiruptor bescii: 73000 Da (gel filtration) [Scott 2019]; 315000 Da (gel filtration) [Scott 2019]
Names used in Caldicellulosiruptor bescii: Athe_0820 (gene name, 4Fe-4S ferredoxin iron-sulfur binding domain) [Scott 2019]; Athe_0821 [Scott 2019]; glyceraldehyde 3-phosphate oxidoreductase [Scott 2019]; Gor [Scott 2019]

Protein in Pyrobaculum aerophilum: studied in [Hagedoorn 2005]
Substrates and products in Pyrobaculum aerophilum: acetaldehyde + H2O + oxidized benzyl viologen -> acetate + reduced benzyl viologen (at 5% of the activity with crotonaldehyde) [Hagedoorn 2005]; benzaldehyde + H2O + oxidized benzyl viologen -> benzoate + reduced benzyl viologen (at 149% of the activity with crotonaldehyde) [Hagedoorn 2005]; cinnamaldehyde + H2O + oxidized benzyl viologen -> cinnamate + reduced benzyl viologen (at 139% of the activity with crotonaldehyde) [Hagedoorn 2005]; crotonaldehyde + H2O + oxidized benzyl viologen -> crotonate + reduced benzyl viologen [Hagedoorn 2005]; crotonaldehyde + H2O + oxidized ferredoxin -> crotonate + reduced ferredoxin (utilizes a 7Fe ferredoxin as the putative physiological redox partner, instead of a 4Fe ferredoxin as in Pyrococcus furiosus, 17% of the activity with benzyl viologen) [Hagedoorn 2005]; formaldehyde + H2O + oxidized benzyl viologen -> formate + reduced benzyl viologen [Hagedoorn 2005]
Metals and ions in Pyrobaculum aerophilum: Iron (contains 3.3 mol Fe per mol of monomer, the enzyme contains a single [4Fe-4S]2+/1+ cluster per monomer) [Hagedoorn 2005]; contains no detectable molybdenum [Hagedoorn 2005]; Tungsten (contains 0.7 mol tungsten per mol of monomer, the enzyme contains a single tungstopterin cofactor) [Hagedoorn 2005]
KM in Pyrobaculum aerophilum: 0.3 mM for crotonaldehyde (pH 8.4, 60°C) [Hagedoorn 2005]
Specific activity in Pyrobaculum aerophilum: 6.5 µmol/min/mg [Hagedoorn 2005]
Subunits in Pyrobaculum aerophilum: dimer (2 * 68000, SDS-PAGE) [Hagedoorn 2005]
Molecular weight in Pyrobaculum aerophilum: 68000 Da (2 * 68000, SDS-PAGE) [Hagedoorn 2005]; 130000 Da (gel filtration) [Hagedoorn 2005]
Temperature optimum in Pyrobaculum aerophilum: 100 °C [Hagedoorn 2005]
Names used in Pyrobaculum aerophilum: AOR [Hagedoorn 2005]

Protein in Pyrococcus endeavori: hyperthermophilic archaeon [Koehler 1996, Roy 2001]
Reaction and mechanism in Pyrococcus endeavori: an aldehyde + H2O + oxidized ferredoxin = a carboxylate + 2 H+ + reduced ferredoxin (active site structure) [Koehler 1996]
Natural substrates and products in Pyrococcus endeavori: an aldehyde + H2O + oxidized ferredoxin -> an acid + H+ + reduced ferredoxin [Roy 2001]
Substrates and products in Pyrococcus endeavori: an aldehyde + H2O + oxidized ferredoxin => an acid + H+ + reduced ferredoxin [Koehler 1996, Roy 2001]
Cofactors in Pyrococcus endeavori: Ferredoxin [Koehler 1996, Roy 2001]; tungsten-molybdopterin (electron and redox properties) [Koehler 1996]; tungsten cofactor (pterin ring system) [Roy 2001]; tungsten-molybdopterin (in each subunit tungsten is coordinated by 4 dithiolene sulfur atoms from 2 pterin molecules, together with a single [4Fe-4S]-cluster coordinated by 4 sulfur atoms from 4 cysteine residues) [Roy 2001]
Metals and ions in Pyrococcus endeavori: Fe2+ (contains 1 iron-sulfur cluster [4Fe-4S] per subunit) [Koehler 1996, Roy 2001]; Fe2+ (electron and redox properties of the [4Fe-4S]-centers) [Koehler 1996]; Molybdenum (part of a tungsten-molybdopterin cofactor) [Koehler 1996]; Tungsten (electron and redox properties of the 2 tungsten forms with different potential) [Koehler 1996]; Fe2+ (in each subunit tungsten is coordinated by 4 dithiolene sulfur atoms from 2 pterin molecules, together with a single [4Fe-4S]-cluster coordinated by 4 sulfur atoms from 4 cysteine residues) [Roy 2001]; Tungsten (in each subunit tungsten is coordinated by 4 dithiolene sulfur atoms from 2 pterin molecules, together with a single [4Fe-4S]-cluster coordinated by 4 sulfur atoms from 4 cysteine residues) [Roy 2001]
pH optimum in Pyrococcus endeavori: 8.4 (assay at) [Roy 2001]
Temperature optimum in Pyrococcus endeavori: 80 °C (assay at) [Roy 2001]

Protein in Desulfovibrio aminophilus: strain DSM12254 [Thapper 2006]
Substrates and products in Desulfovibrio aminophilus: acetaldehyde + H2O + oxidized ferredoxin -> acetate + H+ + reduced ferredoxin [Thapper 2006]; benzaldehyde + H2O + oxidized ferredoxin -> benzoic acid + H+ + reduced ferredoxin [Thapper 2006]; no activity towards xanthine, allopurinol, and isoquinoline, inactive towards N-heterolytic compounds [Thapper 2006]; propionaldehyde + H2O + oxidized ferredoxin -> propionate + H+ + reduced ferredoxin [Thapper 2006]
Metals and ions in Desulfovibrio aminophilus: Fe2+ (two(2Fe-2S) clusters per monomer) [Thapper 2006]; Molybdenum (molybdenum centre) [Thapper 2006]
Subunits in Desulfovibrio aminophilus: homodimer (2 * 100000, SDS-PAGE) [Thapper 2006]
Molecular weight in Desulfovibrio aminophilus: 100000 Da (2 * 100000, SDS-PAGE) [Thapper 2006]; 200000 Da (gel filtration) [Thapper 2006]
Purification in Desulfovibrio aminophilus: gel filtration [Thapper 2006]
Names used in Desulfovibrio aminophilus: aldehyde oxidoreductase [Thapper 2006]; AOR [Thapper 2006]

Protein in Sporomusa ovata: studied in [Ammam 2016]
Natural substrates and products in Sporomusa ovata: acetate + H+ + reduced ferredoxin -> acetaldehyde + H2O + oxidized ferredoxin [Ammam 2016]
Metals and ions in Sporomusa ovata: Tungsten [Ammam 2016]
Names used in Sporomusa ovata: AOR [Ammam 2016]; Aor1 (isoform) [Ammam 2016]; Aor2 (isoform) [Ammam 2016]; Aor3 (isoform) [Ammam 2016]; Aor4 (isoform) [Ammam 2016]; tungsten-containing aldehyde ferredoxin oxidoreductases [Ammam 2016]

Protein in Thermoanaerobacter sp. X514: B0K0E5 [Hitschler 2018]
Substrates and products in Thermoanaerobacter sp. X514: acetaldehyde + H2O + oxidized benzyl viologen -> acetate + H+ + reduced benzyl viologen [Hitschler 2018]; butyraldehyde + H2O + oxidized benzyl viologen -> butanoate + H+ + reduced benzyl viologen [Hitschler 2018]; isobutyraldehyde + H2O + oxidized benzyl viologen -> isobutanoate + H+ + reduced benzyl viologen [Hitschler 2018]; propionaldehyde + H2O + oxidized benzyl viologen -> propanoate + H+ + reduced benzyl viologen [Hitschler 2018]
Activators (+) in Thermoanaerobacter sp. X514: D-glucose (specific AOR activity is two to three times as high when the cells are grown with glucose in the presence of isobutanoate) [Hitschler 2018]; Isobutanoate (specific AOR activity is two to three times as high when the cells are grown with glucose in the presence of isobutanoate) [Hitschler 2018]
Specific activity in Thermoanaerobacter sp. X514: 0.26 µmol/min/mg (substrate acetaldehyde, pH 7.0, temperature not specified in the publication) [Hitschler 2018]
Names used in Thermoanaerobacter sp. X514: Teth514_1380 [Hitschler 2018]

Protein in Thermococcus sp. ES1: hyperthermophilic archaeon [Heider 1995, Roy 2001]
Natural substrates and products in Thermococcus sp. ES1: an aldehyde + H2O + oxidized ferredoxin -> an acid + H+ + reduced ferredoxin [Roy 2001]
Substrates and products in Thermococcus sp. ES1: acetaldehyde + H2O + oxidized benzyl viologen => acetate + H+ + reduced benzyl viologen [Roy 2001]; an aldehyde + H2O + oxidized ferredoxin => an acid + H+ + reduced ferredoxin [Roy 2001]; crotonaldehyde + H2O + oxidized benzyl viologen => crotonate + H+ + reduced benzyl viologen [Roy 2001]; formaldehyde + H2O + oxidized benzyl viologen => formate + H+ + reduced benzyl viologen [Roy 2001]

Protein in Aromatoleum aromaticum EbN1: ebA5355 (Q5P0J8) (EbN1 strain SR7DELTApdh) [Arndt 2019]
Substrates and products in Aromatoleum aromaticum EbN1: 2-aminobenzaldehyde + H2O + 2 oxidized benzyl viologen -> 2-aminobenzoate + 2 H+ + 2 reduced benzyl viologen [Arndt 2019]; 4-hydroxybenzaldehyde + H2O + 2 oxidized benzyl viologen -> 4-hydroxybenzoate + 2 H+ + 2 reduced benzyl viologen [Arndt 2019]; acetaldehyde + H2O + 2 NAD+ -> acetate + 2 NADH + 2 H+ [Arndt 2019]; acetaldehyde + H2O + 2 oxidized benzyl viologen -> acetate + 2 H+ + 2 reduced benzyl viologen [Arndt 2019]; enzyme AORAa catalyzes the oxidation of a broad variety of aldehydes to the respective acids with either viologen dyes or NAD+ as electron acceptors, about twofold higher kcat values with benzyl viologen than with NAD+ as electron acceptor. Enzyme AORAa is also catalyzing the reverse reaction, reduction of benzoate to benzaldehyde, albeit at very low rates and under conditions strongly favoring acid reduction, e.g. low pH and using Ti(III) citrate as electron donor of very low redox potential. Substrate specificity, overview [Arndt 2019]

Protein in Magnetospirillum magneticum: The non-magnetic mutant, NMA21 is defective in aldehyde ferredoxin oxidoreductase gene [Wahyudi 2003]
Natural substrates and products in Magnetospirillum magneticum: the enzyme is expressed under microaerobic conditions. The non-magnetic mutant, NMA21 is defective in aldehyde ferredoxin oxidoreductase gene. The enzyme may contribute to ferric iron reduction during synthesis of bacterial magnetic particles under microaerobic respiration [Wahyudi 2003]
Localisation in Magnetospirillum magneticum: cytoplasm [Wahyudi 2003]
Source tissue in Magnetospirillum magneticum: the enzyme is expressed under microaerobic conditions [Wahyudi 2003]
Names used in Magnetospirillum magneticum: aldehyde ferredoxin oxidoreductase [Wahyudi 2003]

Protein in Clostridium autoethanogenum: studied in [Liew 2017]
Natural substrates and products in Clostridium autoethanogenum: acetate + H+ + reduced ferredoxin -> acetaldehyde + H2O + oxidized ferredoxin [Liew 2017]
Function in Clostridium autoethanogenum: metabolism (the enzyme is critical to ethanol formation) [Liew 2017]
Names used in Clostridium autoethanogenum: aldehyde: ferredoxin oxidoreductase [Liew 2017]; AOR [Liew 2017]

Protein in synthetic construct: studied in [Sugimoto 2007]
Cofactors in synthetic construct: the active tungsten center is hydrolyzed to the inactive dioxotungsten(VI) center ([WVIO2]2+) in the absence of sulfide [Sugimoto 2007]
Application in synthetic construct: analysis (in situ generation of oxo-sulfidobis(dithiolene)tungsten(VI) complexes that model the proposed active-site structure for the AOR family of tungsten enzymes. The complexes are characterized by UV-vis, electrospray ionization mass spectrometry, IR, and resonance Raman spectroscopies and are found to mimic the coordination environment including the W=E (E=O, S) bond strengths and hydrolytic reactions of the tungsten center of the AOR family) [Sugimoto 2007]
Names used in synthetic construct: AOR [Sugimoto 2007]

Protein in Caldicellulosiruptor bescii DSM 6725: B9MQI2, B9MQI1 (B9MQI2 i.e. large subunit GOR-L, B9MQI1 i.e. 4Fe-4S ferredoxin iron-sulfur binding domain protein, GOR-S) [Scott 2019]
Substrates and products in Caldicellulosiruptor bescii DSM 6725: glyceraldehyde + H2O + oxidized ferredoxin -> glycerate + H+ + reduced ferredoxin [Scott 2019]; glyceraldehyde 3-phosphate + H2O + oxidized ferredoxin -> glycerate 3-phosphate + H+ + reduced ferredoxin [Scott 2019]

Protein in Magnetospirillum magneticum AMB-1: The non-magnetic mutant, NMA21 is defective in aldehyde ferredoxin oxidoreductase gene [Wahyudi 2003]
Natural substrates and products in Magnetospirillum magneticum AMB-1: the enzyme is expressed under microaerobic conditions. The non-magnetic mutant, NMA21 is defective in aldehyde ferredoxin oxidoreductase gene. The enzyme may contribute to ferric iron reduction during synthesis of bacterial magnetic particles under microaerobic respiration [Wahyudi 2003]

Protein in Desulfovibrio aminophilus DSM 12254: strain DSM12254 [Thapper 2006]
Substrates and products in Desulfovibrio aminophilus DSM 12254: no activity towards xanthine, allopurinol, and isoquinoline, inactive towards N-heterolytic compounds [Thapper 2006]

Protein in Sporomusa ovata DSM-2662: studied in [Ammam 2016]
Natural substrates and products in Sporomusa ovata DSM-2662: acetate + H+ + reduced ferredoxin -> acetaldehyde + H2O + oxidized ferredoxin [Ammam 2016]

Protein in Clostridium ljungdahlii: studied in [Liu 2020]
Function in Clostridium ljungdahlii: physiological function (under constant control of gas pressure and pH at 0.1 MPa and 6.0, respectively, ethanol is formed during the exponential phase, closely accompanied by biomass production. Then, ethanol is oxidized to acetate via the aldehyde ferredoxin oxidoreductase pathway in Clostridium ljungdahlii. AOR2, as well as AdhE1, are responsible for ethanol oxidation during the stationary phase. Inactivation of Aor2 blocks the oxidation pathway, resulting in a high ethanol concentration in end products) [Liu 2020]

Protein in Clostridium ljungdahlii DSM 13528: studied in [Liu 2020]

References:
[Heider 1995] Heider, J.; Ma, K.; Adams, M.W.W. Purification, characterization, and metabolic function of tungsten-containing aldehyde ferredoxin oxidoreductase from the hyperthermophilic and proteolytic archaeon Thermococcus strain ES-1 (1995), J. Bacteriol., 177, 4757-4764.
[Koehler 1996] Koehler, B.P.; Mukund, S.; Conover, R.C.; Dhawan, I.K.; Roy, R.; Adams, M.W.W.; Johnson, M.K. Spectroscopic characterization of the tungsten and iron centers in aldehyde ferredoxin oxidoreductases from two hyperthermophilic archaea (1996), J. Am. Chem. Soc., 118, 12391-12405.
[Roy 2001] Roy, R.; Menon, A.L.; Adams, M.W.W. Aldehyde oxidoreductases from Pyrococcus furiosus (2001), Methods Enzymol., 331, 132-144.
[Wahyudi 2003] Wahyudi, A.T.; Takeyama, H.; Okamura, Y.; Fukuda, Y.; Matsunaga, T. Characterization of aldehyde ferredoxin oxidoreductase gene defective mutant in Magnetospirillum magneticum AMB-1 (2003), Biochem. Biophys. Res. Commun., 303, 223-229.
[Hagedoorn 2005] Hagedoorn, P.L.; Chen, T.; Schroder, I.; Piersma, S.R.; Vries, S.D.; Hagen, W.R. Purification and characterization of the tungsten enzyme aldehyde:ferredoxin oxidoreductase from the hyperthermophilic denitrifier Pyrobaculum aerophilum (2005), J. Biol. Inorg. Chem., 10, 259-269.
[Thapper 2006] Thapper, A.; Rivas, M.G.; Brondino, C.D.; Ollivier, B.; Fauque, G.; Moura, I.; Moura, J.J. Biochemical and spectroscopic characterization of an aldehyde oxidoreductase isolated from Desulfovibrio aminophilus (2006), J. Inorg. Biochem., 100, 44-50.
[Sugimoto 2007] Sugimoto, H.; Tano, H.; Tajima, R.; Miyake, H.; Tsukube, H.; Ohi, H.; Itoh, S. In situ generation of oxo-sulfidobis(dithiolene)tungsten(VI) complexes: active-site models for the aldehyde ferredoxin oxidoreductase family of tungsten enzymes (2007), Inorg. Chem., 46, 8460-8462.
[Ammam 2016] Ammam, F.; Tremblay, P.; Lizak, D.; Zhang, T. Effect of tungstate on acetate and ethanol production by the electrosynthetic bacterium Sporomusa ovata (2016), Biotechnol. Biofuels, 9, 163.
[Liew 2017] Liew, F.; Henstra, A.M.; Koepke, M.; Winzer, K.; Simpson, S.D.; Minton, N.P. Metabolic engineering of Clostridium autoethanogenum for selective alcohol production (2017), Metab. Eng., 40, 104-114.
[Liu 2020] Liu, Z.; Jia, D.; Zhang, K.; Zhu, H.; Zhang, Q.; Jiang, W.; Gu, Y.; Li, F. Ethanol metabolism dynamics in Clostridium ljungdahlii grown on carbon monoxide (2020), Appl. Environ. Microbiol., 86, e00730 .
[Hitschler 2018] Hitschler, L.; Kuntz, M.; Langschied, F.; Basen, M. Thermoanaerobacter species differ in their potential to reduce organic acids to their corresponding alcohols (2018), Appl. Microbiol. Biotechnol., 102, 8465-8476 .
[Arndt 2019] Arndt, F.; Schmitt, G.; Winiarska, A.; Saft, M.; Seubert, A.; Kahnt, J.; Heider, J. Characterization of an aldehyde oxidoreductase from the mesophilic bacterium Aromatoleum aromaticum EbN1, a member of a new subfamily of tungsten-containing enzymes (2019), Front. Microbiol., 10, 71 .
[Scott 2019] Scott, I.M.; Rubinstein, G.M.; Poole, F.L.; Lipscomb, G.L.; Schut, G.J.; Williams-Rhaesa, A.M.; Stevenson, D.M.; Amador-Noguez, D.; Kelly, R.M.; Adams, M.W.W. The thermophilic biomass-degrading bacterium Caldicellulosiruptor bescii utilizes two enzymes to oxidize glyceraldehyde 3-phosphate during glycolysis (2019), J. Biol. Chem., 294, 9995-10005 .